MNXR206080: reaction in the MetaNetX namespace

Reaction: D-glucuronate + misonidazole = Misonidazole Glucuronide + H2O
Mass and charge balanced.
Compounds:
- D-glucuronate (MNXM1105765; chebi:58720), C6H9O7, charge -1, SMILES O=C([O-])[C@H]1OC(O)[C@H](O)[C@@H](O)[C@@H]1O
- misonidazole (MNXM62226; chebi:230671), C7H11N3O4, charge 0, SMILES COCC(O)CN1C=CN=C1[N+](=O)[O-]
- Misonidazole Glucuronide (MNXM1560681; vmhM:miso_glc), C13H18N3O10, charge -1, SMILES COCC(CN1C=CN=C1[N+](=O)[O-])O[C@@H]1O[C@H](C(=O)[O-])[C@@H](O)[C@H](O)[C@H]1O
- H2O (WATER; mnx:WATER), H2O, charge 0, SMILES [H]O[H]

The same reaction in each source database:
- VMH MISO_GLC_GLCAASE: Water + Misonidazole Glucuronide => D-glucuronate + Misonidazole
- VMH MISO_GLC_GLCAASEe: Water + Misonidazole Glucuronide => D-glucuronate + Misonidazole
- VMH MISO_GLC_GLCAASEepp: Water + Misonidazole Glucuronide => D-glucuronate + Misonidazole
